Organism: Homo sapiens
Category: Metabolite Pathway / Metabolic

Compounds and other labels in the diagram:
Amino acids; Protein

Pathway: Penicillium camemberti Drug Metabolism (SMP0128649)